MNXR179433: RXN-2947

Reaction: Indole-3-acetyl-L-glutamic acid + H2O = 2 H(+) + (indol-3-yl)acetate + L-glutamate
Mass and charge balanced.

The same reaction in each source database:
- ModelSEED rxn30814 (RXN-2947; reac_718): L-Glutamate + Indoleacetate = H2O + IAA-Glu
